(2E)-octacosenoyl-CoA (cpd40707) in ModelSEED biochemistry

formula C49H84N7O17P3S, charge -4; SMILES CCCCCCCCCCCCCCCCCCCCCCCCC/C=C/C(=O)SCCNC(=O)CCNC(=O)[C@H](O)C(C)(C)COP(=O)([O-])OP(=O)([O-])OC[C@H]1O[C@@H](n2cnc3c(N)ncnc32)[C@H](O)[C@@H]1OP(=O)([O-])[O-]; InChIKey IAMWJUVDPJPLLO-UPCCKGTFSA-J

Synonyms: (E)-2-octacosenoyl-CoA(4-); (E)-2-octacosenoyl-coenzyme A(4-); 3'-phosphonatoadenosine 5'-{3-[(3R)-3-hydroxy-4-({3-[(2-{[(2E)-octacos-2-enoyl]sulfanyl}ethyl)amino]-3-oxopropyl}amino)-2,2-dimethyl-4-oxobutyl] diphosphate}; trans-octacos-2-enoyl-CoA; trans-2-octacosenoyl-coenzyme A(4-)

MetaCyc CPD-22006; ChEBI 76383

Formed in:
- (3R)-hydroxyoctacosanoyl-CoA <=> H2O + (2E)-octacosenoyl-CoA (rxn50949)
Consumed in:
- NADPH + H+ + (2E)-octacosenoyl-CoA => NADP + octacosanoyl-CoA (rxn50950)